Organism: Synechocystis sp. (strain ATCC 27184 / PCC 6803 / Kazusa)

Member: Anhydro-N-acetylmuramic acid kinase, gene anmK (slr1179), UniProt P74706, EC 2.7.1.170
  1,6-anhydro-N-acetyl-beta-muramate + ATP + H2O = N-acetyl-D-muramate 6-phosphate + ADP + H(+) [RHEA:24952]
  Evidence for the pathway: by sequence model

Pathway: 1,6-anhydro-N-acetylmuramate degradation (amino-sugar metabolism) in Synechocystis sp. (strain ATCC 27184 / PCC 6803 / Kazusa).
